Pathway figure: Exosomes in diagnosis and treatment of colorectal cancer
Paper: Roles of exosomes in diagnosis and treatment of colorectal cancer. Yvette Umwali, et al. World J Clin Cases. 2021 Jun 26;9(18):4467-4479. PMC8223826, F1
Candidate Homo sapiens genes, from OCR of the figure and alias matching: CD9, CD63, CD81

Caption: Exosome biogenesis. Exosome biogenesis starts with budding into early endosome and further matures into the late endosome, collectively known as multivesicular bodies. Early endosome is formed from the plasma membrane via the endocytic pathway. Multivesicular body (MVB) can be formed by the invagination of the endosomal membrane. Dependent on the function and content, MVB then can be directed to fuse with plasma membrane and release to the extracellular space as exosomes. During the biogenesis of exosomes and prior to their secretion, proteins (e.g., tetraspanin, cytosolic proteins, and receptor), nucleic acids (e.g., mRNA, miRNA, and DNA), and lipids (e.g., sphingomyelin and cholesterol) are uploaded to exosomes. MVB: Multivesicular body; TGF: Transforming growth factor.
